Pyridoxal 5'-phosphate salvage in Aliivibrio fischeri (strain MJ11) (Vibrio fischeri)

Class: Cofactor metabolism

Sub-pathway: pyridoxal 5'-phosphate from pyridoxamine 5'-phosphate
Step 1 of 1: Pyridoxine/pyridoxamine 5'-phosphate oxidase, gene pdxH (VFMJ11_A1255), UniProt B5EVT2, EC 1.4.3.5
  pyridoxamine 5'-phosphate + O2 + H2O = pyridoxal 5'-phosphate + H2O2 + NH4(+) [RHEA:15817]
  pyridoxine 5'-phosphate + O2 = pyridoxal 5'-phosphate + H2O2 [RHEA:15149]
  Cofactors: FMN
  Function: Catalyzes the oxidation of either pyridoxine 5'-phosphate (PNP) or pyridoxamine 5'-phosphate (PMP) into pyridoxal 5'-phosphate (PLP).
  Evidence for the pathway: by sequence model

Sub-pathway: pyridoxal 5'-phosphate from pyridoxine 5'-phosphate
Step 1 of 1: Pyridoxine/pyridoxamine 5'-phosphate oxidase, gene pdxH (VFMJ11_A1255), UniProt B5EVT2, EC 1.4.3.5
  pyridoxamine 5'-phosphate + O2 + H2O = pyridoxal 5'-phosphate + H2O2 + NH4(+) [RHEA:15817]
  pyridoxine 5'-phosphate + O2 = pyridoxal 5'-phosphate + H2O2 [RHEA:15149]
  Cofactors: FMN
  Evidence for the pathway: by sequence model
